A KEGG ortholog group

Functional classification
- KEGG Orthology (KO) > Not Included in Pathway or Brite > Unclassified: genetic information processing > Viral proteins

The ortholog described above: Baculoviridae DNA helicase 2
KEGG ortholog K26862
